Human-GEM: O-glycan metabolism
Organism: Homo sapiens
19 reactions and 31 genes.

1. [protein] to [protein]-L-serine conversion
   [protein] + serine => [protein]-L-serine + H2O  (cytosol)

2. polypeptide N-acetylgalactosaminyltransferase ([protein]-L-serine), EC 2.4.1.41
   [protein]-L-serine + UDP-N-acetyl-D-galactosamine => H+ + Tn-antigen + UDP  (Golgi apparatus)
   Genes: GALNT16 or GALNT7 or GALNT18 or GALNT3 or GALNT12 or GALNT8 or GALNT15 or GALNT5 or GALNT6 or GALNT1 or GALNT2 or GALNT13 or GALNT14 or GALNT10 or GALNTL6 or GALNT11 or GALNT9 or GALNT17 or GALNT4

3. UDP-GlcNAc:betaGal beta-1,3-N-acetylglucosaminyltransferase (Tn-antigen), EC 2.4.1.147
   Tn-antigen + UDP-N-acetylglucosamine => core 3 + H+ + UDP  (Golgi apparatus)
   Genes: B3GNT6

4. core 3 to core 4 conversion, EC 2.4.1.148
   core 3 + UDP-N-acetylglucosamine => core 4 + H+ + UDP  (Golgi apparatus)
   Genes: GCNT3 or B3GNT6

5. Tn-antigen to G00031 conversion, EC 2.4.1.102
   Tn-antigen + UDP-N-acetylglucosamine => G00031 + H+ + UDP  (Golgi apparatus)
   Genes: GCNT3 or GCNT4 or GCNT1

6. beta-1,4-galactosyltransferase (G00031), EC 2.4.1.-
   G00031 + UDP-galactose => G00032 + H+ + UDP  (Golgi apparatus)
   Genes: B4GALT5

7. ST6 N-acetylgalactosaminide alpha-2,6-sialyltransferase (Tn-antigen), EC 2.4.3.3
   CMP-N-acetylneuraminate + Tn-antigen => CMP + H+ + sialyl-Tn antigen  (Golgi apparatus)
   Genes: ST6GALNAC1

8. N-acetylgalactosaminide beta-1,3-galactosyltransferase (Tn-antigen), EC 2.4.1.122
   Tn-antigen + UDP-galactose => H+ + T-antigen + UDP  (Golgi apparatus)
   Genes: C1GALT1 or C1GALT1C1

9. beta-galactoside alpha-2,3-sialyltransferase (T-antigen), EC 2.4.3.4
   CMP-N-acetylneuraminate + T-antigen => CMP + H+ + sialyl-T antigen  (Golgi apparatus)
   Genes: ST3GAL1 or ST3GAL4 or ST3GAL2

10. ST6 N-acetylgalactosaminide alpha-2,6-sialyltransferase (sialyl-T antigen), EC 2.4.3.3
   CMP-N-acetylneuraminate + sialyl-T antigen => CMP + disialyl-T antigen + H+  (Golgi apparatus)
   Genes: ST6GALNAC1

11. T-antigen to core 2 conversion, EC 2.4.1.102
   T-antigen + UDP-N-acetylglucosamine => core 2 + H+ + UDP  (Golgi apparatus)
   Genes: GCNT3 or GCNT4 or GCNT1

12. alpha-1,4-N-acetylglucosaminyltransferase (core 2), EC 2.4.1.-
   core 2 + UDP-N-acetylglucosamine => glcnac-alpha-1,4-core 2 + H+ + UDP  (Golgi apparatus)
   Genes: A4GNT

13. alpha-1,4-N-acetylglucosaminyltransferase (T-antigen), EC 2.4.1.-
   T-antigen + UDP-N-acetylglucosamine => glcnac-alpha-1,4-core 1 + H+ + UDP  (Golgi apparatus)
   Genes: A4GNT

14. Tn-antigen to core 5 conversion
   Tn-antigen + UDP-N-acetyl-D-galactosamine => core 5 + H+ + UDP  (Golgi apparatus)

15. glucosaminyl (N-acetyl) transferase (Tn-antigen), EC 2.4.1.-
   Tn-antigen + UDP-N-acetylglucosamine => core 6 + H+ + UDP  (Golgi apparatus)
   Genes: GCNT1

16. core 6 to F1alpha conversion
   core 6 + UDP-galactose => F1alpha + H+ + UDP  (Golgi apparatus)

17. Tn-antigen to core 7 conversion
   Tn-antigen + UDP-N-acetyl-D-galactosamine => core 7 + H+ + UDP  (Golgi apparatus)

18. Tn-antigen to core 8 conversion
   Tn-antigen + UDP-galactose => core 8 + H+ + UDP  (Golgi apparatus)

19. Galnac Transferase, Golgi Apparatus, EC 2.4.1.41
   UDP-N-acetyl-D-galactosamine + Protein-Linked Serine Or Threonine Residue (O-Glycosylation Site) => H+ + Tn-antigen + UDP  (Golgi apparatus)
   Genes: GALNT7 or GALNT3 or GALNT12 or GALNT8 or GALNT15 or GALNT5 or GALNT6 or GALNT1 or GALNT2 or GALNT13 or GALNT14 or GALNT10 or GALNT11 or GALNT9 or GALNT4
   Evidence: PMID 10767557, 12417297, 12507512, 12634319, 15147861, 9765313